A biochemical reaction

[Equation]
2,3,4,5-Tetrahydrodipicolinate + Acetyl-CoA + H2O <=> N-Acetyl-L-2-amino-6-oxopimelate + CoA

[Compounds]
- H2O (C00001, H2O)
- CoA (C00010, C21H36N7O16P3S)
- Acetyl-CoA (C00024, C23H38N7O17P3S)
- 2,3,4,5-Tetrahydrodipicolinate (C03972, C7H9NO4)
- N-Acetyl-L-2-amino-6-oxopimelate (C05539, C9H13NO6)

[Substrate-product pairs]
- CoA / Acetyl-CoA (RC00004)
- 2,3,4,5-Tetrahydrodipicolinate / N-Acetyl-L-2-amino-6-oxopimelate (RC01136)

[Pathways]
- Monobactam biosynthesis (map00261)
- Lysine biosynthesis (map00300)
- Metabolic pathways (map01100)
- Biosynthesis of secondary metabolites (map01110)
- Biosynthesis of amino acids (map01230)

[Modules]
- Lysine biosynthesis, acetyl-DAP pathway, aspartate => lysine (M00525)

Name of this reaction: acetyl-CoA:L-2,3,4,5-tetrahydrodipicolinate N2-acetyltransferase
KEGG reaction R04364

[Enzymes]
- tetrahydrodipicolinate N-acetyltransferase (EC 2.3.1.89)
- (EC 2.3.1.-)

[Orthologs]
- tetrahydrodipicolinate N-acetyltransferase (dapH, dapD, K05822)
- putative acetyltransferase (tabB, K19107)

[Cross-references]
- RHEA: 13088

[References]
- Liu L and Shaw PD. A possible role for acetylated intermediates in diaminopimelate and tabtoxinine-beta-lactam biosynthesis in Pseudomonas syringae pv. tabaci BR2.024. J Bacteriol 179:5922-7 (1997) PMID:9294453
- Hamed RB et al. The enzymes of beta-lactam biosynthesis. Nat Prod Rep 30:21-107 (2013) PMID:23135477
